# Ugcg (UDP-glucose ceramide glucosyltransferase)

Organism: Mus musculus
Source: PhosphoSitePlus regulatory sites

Modified sites with a known effect (1):
- Y132 phosphorylation: INNLMPAyEVAKYDL | domain Glyco_transf_21 | function: enzymatic activity, induced | note: regulation of cytotoxicity to ceramide | PMID 32980536

Protein type: EC 2.4.1.80; Lipid Metabolism - sphingolipid; Membrane protein, integral; Membrane protein, multi-pass; Transferase
UniProt: O88693
